Compound: (E,E)-4,8,12-Trimethyltrideca-1,3,7,11-tetraene
KEGG compound C20700
Also called: (3E,7E)-4,8,12-Trimethyltrideca-1,3,7,11-tetraene; TMTT

## Properties
  Formula: C16H26
  Exact mass: 218.2035
  Mol weight: 218.38

## Reactions
  (E,E)-Geranyllinalool + [Reduced NADPH---hemoprotein reductase] + Oxygen <=> (E,E)-4,8,12-Trimethyltrideca-1,3,7,11-tetraene + But-3-en-2-one + [Oxidized NADPH---hemoprotein reductase] + 2 H2O (R10562, EC 1.14.14.58, 1.14.-.-)

## Pathways
  Diterpenoid biosynthesis (map00904)
  Biosynthesis of secondary metabolites (map01110)

## Cross-references
  CAS: 62235-06-7
  PubChem: 172232420
